Pathway figure: Model of the Prdm1a gene regulatory network for NCC specification
Paper: Prdm1a directly activates foxd3 and tfap2a during zebrafish neural crest specification. Davalyn R. Powell, et al. Development. 2013 Aug 15;140(16):3445-3455. PMC3737723, F8
Candidate Homo sapiens genes, from OCR of the figure and alias matching: GRN, NPB, TFAP2A, FOXD3, SOX10

Caption: Model of the Prdm1a gene regulatory network for NCC specification. Prdm1a is activated at the NPB by NPB specifiers during gastrulation and epiboly. Prdm1a directly activates foxd3 and tfap2a at 2-somites (green arrows) and these genes in turn feedback on prdm1a through either direct or indirect mechanisms (black arrows). Prdm1a also directly represses genes that are repressors for neural crest specification as marked by sox10 at 4-somites (red capped arrow). Additionally, sox10 expression and NCC specification are likely to be regulated by other genes that are parallel to the Prdm1a pathway of regulation (curved black arrow). Prdm1a also transcriptionally activates and represses genes required for the further development of NCCs during migratory stages. Green arrows denote direct activation, red arrows represent direct repression, and black arrows/capped arrows show activation or repression through indirect or unknown mechanisms. GRN, gene regulatory network; NCC, neural crest cell; NPB, neural plate border; som, somite.
